# FOXJ1 (forkhead box J1)

Organism: Homo sapiens
Source: CollecTRI2
Regulator class: DNA-binding transcription factor
Content: signed links from curated resources and from text mining of abstracts (ExTRI2); counts in brackets are statements of an increase or a decrease

Activated targets (26):
- NHERF1 (NHERF family PDZ scaffold protein 1): GEREDB; PMID 14996907
- TUBA1A (tubulin alpha 1a): SIGNOR (2 up, 0 down); PMID 23822649
- DNAH11 (dynein axonemal heavy chain 11): ExTRI2, SIGNOR (3 up, 0 down); PMID 23822649, 17884984, 9739041
- AMELX (amelogenin X-linked): NTNU Curated; PMID 21504905
- LEFTY2 (left-right determination factor 2): ExTRI2; PMID 15504371
- DNAI1 (dynein axonemal intermediate chain 1): SIGNOR (2 up, 0 down); PMID 23822649
- RHOA (ras homolog family member A): ExTRI2; PMID 17488776
- EFHC1 (EF-hand domain containing 1): SIGNOR (2 up, 0 down); PMID 23822649
- CAST (calpastatin): ExTRI2 (2 up, 0 down); PMID 14996907
- BBOF1 (basal body orientation factor 1): ExTRI2; PMID 23900544
- FOXJ1 (forkhead box J1): NTNU Curated; PMID 21504905, 18723525
- DNALI1 (dynein axonemal light intermediate chain 1): SIGNOR (2 up, 0 down); PMID 23822649
- FTL (ferritin light chain): ExTRI2; PMID 35326483
- TEKT1 (tektin 1): SIGNOR (2 up, 0 down); PMID 23822649
- NOTCH1 (notch receptor 1): ExTRI2; PMID 20048339
- SCGB1A1 (secretoglobin family 1A member 1): ExTRI2, TFactS, GEREDB, NTNU Curated; PMID 9096351, 9545321
- C11orf97 (chromosome 11 open reading frame 97): ExTRI2; PMID 28666954
- SPAG6 (sperm associated antigen 6): SIGNOR, NTNU Curated (3 up, 0 down); PMID 23822649, 20668334
- ADGB (androglobin): ExTRI2 (3 up, 0 down); PMID 33453283, 37158461
- ODF2 (outer dense fiber of sperm tails 2): ExTRI2; PMID 36509813
- FOXA1 (forkhead box A1): ExTRI2, GEREDB (2 up, 0 down); PMID 9096351
- CETN2 (centrin 2): SIGNOR (2 up, 0 down); PMID 23822649
- TEKT2 (tektin 2): SIGNOR (2 up, 0 down); PMID 23822649
- RFX3 (regulatory factor X3): ExTRI2; PMID 23822649, 22357932
- NFKBIB (NFKB inhibitor beta): ExTRI2; PMID 16002694, 18160851, 14963332
- EZR (ezrin): ExTRI2, GEREDB (3 up, 0 down); PMID 14996907, 14625387, 17488776

Repressed targets (4):
- APC (APC regulator of Wnt signaling pathway): ExTRI2 (0 up, 2 down); PMID 23646120, 28209947
- CCND1 (cyclin D1): ExTRI2; PMID 28209947
- CDX2 (caudal type homeobox 2): ExTRI2; PMID 30635407
- IL6 (interleukin 6): ExTRI2; PMID 16002694

Targets with no sign in the literature, given a positive sign by the database's default rules (16):
- A2M (alpha-2-macroglobulin): ExTRI2; PMID 9096351
- ANK3 (ankyrin 3): ExTRI2; PMID 21745638
- APP (amyloid beta precursor protein): ExTRI2; PMID 9096351
- ASPM (assembly factor for spindle microtubules): TRRUST; PMID 16809635
- CFAP157 (cilia and flagella associated protein 157): ExTRI2; PMID 27965440
- CFAP206 (cilia and flagella associated protein 206): ExTRI2; PMID 32376681
- CFAP52 (cilia and flagella associated protein 52): ExTRI2; PMID 34815315
- CFAP53 (cilia and flagella associated protein 53): ExTRI2; PMID 28621423
- CFTR (CF transmembrane conductance regulator): ExTRI2, NTNU Curated; PMID 9096351
- DLX2 (distal-less homeobox 2): ExTRI2, NTNU Curated; PMID 21504905
- F2 (coagulation factor II, thrombin): ExTRI2; PMID 9096351
- IGF2 (insulin like growth factor 2): ExTRI2, NTNU Curated; PMID 9096351
- NODAL (nodal growth differentiation factor): ExTRI2; PMID 15504371
- PITX2 (paired like homeodomain 2): ExTRI2; PMID 15504371
- SERPINA3 (serpin family A member 3): ExTRI2, NTNU Curated; PMID 9096351
- TGFB1 (transforming growth factor beta 1): ExTRI2; PMID 15504371
